Pathway: 3-deoxy-D-manno-octulosonate biosynthesis
Organism: Chlamydia caviae (strain ATCC VR-813 / DSM 19441 / 03DC25 / GPIC) (Chlamydophila caviae)

Class: Carbohydrate biosynthesis

Sub-pathway: 3-deoxy-D-manno-octulosonate from D-ribulose 5-phosphate
Step 2 of 3: 2-dehydro-3-deoxyphosphooctonate aldolase, gene kdsA (CCA_00021), UniProt Q824W7, EC 2.5.1.55
  D-arabinose 5-phosphate + phosphoenolpyruvate + H2O = 3-deoxy-alpha-D-manno-2-octulosonate-8-phosphate + phosphate [RHEA:14053]
  Location: Cytoplasm
  Evidence for the pathway: by sequence model
